Reaction: PMF (MNXM01) [side 1] + Threonyl-Glutaminyl-Glutamate (MNXM744909) [side 1] = PMF (MNXM01) [side 2] + Threonyl-Glutaminyl-Glutamate (MNXM744909) [side 2]
Mass and charge balanced. Transport between compartments.
Compounds:
- PMF (MNXM01; mnx:PMF), H, charge 1, SMILES [H+]
- Threonyl-Glutaminyl-Glutamate (MNXM744909; biggM:thrglnglu), C14H23N4O8, charge -1, SMILES C[C@@H](O)[C@@H](N)C(=O)N[C@@H](CCC(N)=O)C(=O)N[C@H](CCC(=O)[O-])C(=O)O

The same reaction in each source database:
- BiGG: H+ [cytosol] + Threonyl-Glutaminyl-Glutamate [cytosol] = H+ [extracellular] + Threonyl-Glutaminyl-Glutamate [extracellular]
- VMH: h [extracellular] + Threonyl-Glutaminyl-Glutamate [extracellular] => h [cytosol] + Threonyl-Glutaminyl-Glutamate [cytosol]

Names: Transport of ThrGlnGlu, Extracellular

Source identifiers: BiGG THRGLNGLUt, VMH THRGLNGLUt
MetaNetX MNXR162973
